Dux (MGI:MGI:3703875)
Organism: Mus musculus
Type: Gene Ontology causal activity model

Other statements:
- Dux (located in nucleus) [PMID 17668377]